MNXR194851: reaction in the MetaNetX namespace

Reaction: (24S)-hydroxycholesterol + LXR-alpha = activated LXR-alpha-ligand-complex
Not balanced or not checked.
Compounds:
- (24S)-hydroxycholesterol (MNXM1103818; chebi:34310), C27H46O2, charge 0, SMILES CC(C)[C@@H](O)CC[C@@H](C)[C@H]1CC[C@H]2[C@@H]3CC=C4C[C@@H](O)CC[C@]4(C)[C@H]3CC[C@]12C
- LXR-alpha (MNXM1137234; sabiorkM:31529)
- activated LXR-alpha-ligand-complex (MNXM1137233; sabiorkM:31527)

The same reaction in each source database:
- SABIO-RK 15406: 24(S)-Hydroxycholesterol + LXR-alpha = activated LXR-alpha-ligand-complex
